probable nuclease (PA5048)

Organism: Pseudomonas aeruginosa PAO1
Location: Unknown
Specific function: nucleic acid binding, hydrolase activity, acting on ester bonds